Il17rb (MGI:MGI:1355292)
GO-CAM causal activity model. Organism: Mus musculus.

Annotated activities:
- Il17rb has cytokine receptor activity [PMID 10815801]
- Il17rb acts causally upstream of or within positive regulation of interleukin-5 production [PMID 18768888]
- Il17rb acts causally upstream of or within positive regulation of inflammatory response [PMID 18768888]
- Il17rb acts causally upstream of or within positive regulation of interleukin-13 production [PMID 18768888]
Other statements:
- Il17rb (located in cell surface) [PMID 10815801]
- Il17rb (located in cytoplasm) [PMID 10815801]
- Il17rb (located in plasma membrane) [PMID 10815801]